Possible Homo sapiens genes, matched automatically to the figure's text: CALHM6, CLEC7A, IRF5, NFKB1

Caption: Left: Dectin-1 is expressed on dendritic cells and macrophages, and recognizes molecules called β-glucans (dark green circles) on fungal cell walls. This recognition triggers the signaling pathways that activate transcription factors including IRF5 and NF-κβ (), which cause anti-fungal genes to be expressed. Right: Chiba et al. found that Dectin-1 can also recognize N-glycan structures expressed on certain tumor cell lines. Recognizing these tumor cell signals activates IRF5 and perhaps other unidentified pathways, which causes tumoricidal action by natural killer (NK) cells. At least part of the mechanism for natural killer cell mediated tumor killing involves increasing the expression of the Inam gene. It would be interesting in the future to determine if Dectin-1 recognizes N-glycan structures as a proxy for the increased activity of the hexosamine biosynthetic pathway in tumor cells.
Paper: How the immune system spots tumors. Yasutaka Okabe, et al. eLife. 2014;3:e04476. PMC4172991, Figure 1
Pathway figure: The receptor protein Dectin-1 plays an important role in the anti-fungal and anti-tumor responses of the innate immune system
